Ganglioside GD1a(d20:0)
=======================

SwissLipids class SLM:000758391.
Synonyms: N-acetyl-alpha-neuraminosyl-(2->3)-beta-D-galactosyl-(1->3)-N-acetyl-beta-D-galactosaminyl-(1->4)-[N-acetyl-alpha-neuraminosyl-(2->3)]-beta-D-galactosyl-(1->4)-beta-D-glucosyl-(1<->1')-ceramide(d20:0)
Parent class: Ganglioside GD1a
Formula: C69H117N4O39R
SMILES: [C@@]1(O[C@H]2[C@H]([C@H](O[C@H]([C@@H]2O)O[C@@H]3[C@H](O[C@@H](OC[C@@H]([C@@H](CCCCCCCCCCCCCCCCC)O)NC(=O)*)[C@@H]([C@H]3O)O)CO)CO)O[C@H]4[C@@H]([C@H]([C@@H](O)[C@H](O4)CO)O[C@@H]5O[C@@H]([C@@H]([C@@H]([C@H]5O)O[C@]6(O[C@]([C@@H]([C@H](C6)O)NC(C)=O)([C@@H]([C@@H](CO)O)O)[H])C([O-])=O)O)CO)NC(C)=O)(O[C@]([C@H](NC(=O)C)[C@H](C1)O)([C@@H]([C@H](O)CO)O)[H])C([O-])=O
ChEBI: CHEBI:141638
Lipid structures in the class: 85